IAA-Leu (cpd27280) in ModelSEED biochemistry

formula C16H19N2O3, charge -1, mass 288.0; SMILES CC(C)C[C@H](NC(=O)Cc1c[nH]c2ccccc12)C(=O)[O-]; InChIKey HCZNPUHZYPPINM-AWEZNQCLSA-M

Synonyms: (indol-3-yl)acetyl-L-leucine; indole-3-acetyl-L-leucine; indole-3-acetyl-Leu; indole-3-acetyl-leucine

MetaCyc INDOLE-3-ACETYL-LEU

Formed in:
- ATP + L-Leucine + Indoleacetate <=> PPi + AMP + H+ + IAA-Leu (rxn23821, EC 6.3.-.-)
- IAA-Leu [inside] <=> IAA-Leu [outside] (rxn32046)
Consumed in:
- H2O + IAA-Leu <=> L-Leucine + Indoleacetate (rxn23828, EC 3.5.1.-)